Relations of Homo sapiens Formylisoglutamine in HumanCyc, through Pathway Commons
The pairs below are inferred automatically from reactions and complexes. Any citations are for those, not for the pair itself.

Formylisoglutamine is produced from 4-Imidazolone-5-propanoate(1-).
Formylisoglutamine is used to produce L-isoglutamine; formate.